MNXR118485: reaction in the MetaNetX namespace

Reaction: 2 NADH (MNXM10) + all-trans-beta-carotene (MNXM1108250) + 2 H(+) (MNXM1) + 2 O2 (MNXM735438) = (2S,2'S)-dihydroxy-all-trans-beta-carotene (MNXM114572) + 2 NAD(+) (MNXM8) + 2 H2O (WATER)
Mass and charge balanced.
Compounds:
- NADH (MNXM10; chebi:57945), C21H27N7O14P2, charge -2, SMILES NC(=O)C1=CN([C@@H]2O[C@H](COP(=O)([O-])OP(=O)([O-])OC[C@H]3O[C@@H](N4C=NC5=C4N=CN=C5N)[C@H](O)[C@@H]3O)[C@@H](O)[C@H]2O)C=CC1
- all-trans-beta-carotene (MNXM1108250; chebi:17579), C40H56, charge 0, SMILES CC1=C(/C=C/C(C)=C/C=C/C(C)=C/C=C/C=C(C)/C=C/C=C(C)/C=C/C2=C(C)CCCC2(C)C)C(C)(C)CCC1
- H(+) (MNXM1; mnx:PROTON), H, charge 1, SMILES [H+]
- O2 (MNXM735438; chebi:15379), O2, charge 0, SMILES O=O
- (2S,2'S)-dihydroxy-all-trans-beta-carotene (MNXM114572; metacycM:CPD-15034), C40H56O2, charge 0, SMILES CC1=C(/C=C/C(C)=C/C=C/C(C)=C/C=C/C=C(C)/C=C/C=C(C)/C=C/C2=C(C)CC[C@H](O)C2(C)C)C(C)(C)[C@@H](O)CC1
- NAD(+) (MNXM8; chebi:57540), C21H26N7O14P2, charge -1, SMILES NC(=O)C1=CC=C[N+]([C@@H]2O[C@H](COP(=O)([O-])OP(=O)([O-])OC[C@H]3O[C@@H](N4C=NC5=C4N=CN=C5N)[C@H](O)[C@@H]3O)[C@@H](O)[C@H]2O)=C1
- H2O (WATER; mnx:WATER), H2O, charge 0, SMILES [H]O[H]
EC numbers: 1.14.15

The same reaction in each source database:
- MetaCyc RXN-14019: beta-carotene + 2 NADH + 2 H+ + 2 dioxygen => (2S,2'S)-dihydroxy-all-trans-beta-carotene + 2 NAD+ + 2 H2O
- ModelSEED rxn47848: 2 NADH + 2 O2 + 2 H+ + beta-Carotene = 2 H2O + 2 NAD + (2R,2'R)-beta-carotene-2,2'-diol
